Pathway: AMP biosynthesis via de novo pathway
Organism: Thermomicrobium roseum (strain ATCC 27502 / DSM 5159 / P-2)

Class: Purine metabolism

Sub-pathway: AMP from IMP
Step 1 of 2: Adenylosuccinate synthetase, gene purA (trd_0662), UniProt B9KYV8, EC 6.3.4.4
  IMP + L-aspartate + GTP = N(6)-(1,2-dicarboxyethyl)-AMP + GDP + phosphate + 2 H(+) [RHEA:15753]
  Cofactors: Mg(2+)
  Location: Cytoplasm
  Function: Plays an important role in the de novo pathway of purine nucleotide biosynthesis. Catalyzes the first committed step in the biosynthesis of AMP from IMP.
  Evidence for the pathway: by sequence model
